Organism: Homo sapiens
Source: HumanCyc 17.1

Steps:
1. L-fucose + ATP => ADP + H+ + β-L-fucose 1-phosphate (EC 2.7.1.52)
   enzyme: L-fucose kinase, encoded by FCSK; located in cytoplasm
2. H+ + GTP + β-L-fucose 1-phosphate => diphosphate + GDP-L-fucose (EC 2.7.7.30)
   enzyme: fucose-1-phosphate guanylyltransferase, encoded by FPGT; located in cytoplasm

Genes (2): FCSK, FPGT

The pathway described above is: GDP-L-fucose biosynthesis II (from L-fucose)

Identifier: PWY-6
Synonyms: GDP-L-fucose biosynthesis (salvage pathway)
Pathway class: GDP-sugar Biosynthesis
Evidence: author statement, computational, experimental

Summary:
General Background L-Fucose is an important monosaccharide and a carbohydrate component of the human antigenic glycoproteins and glycolipids of erythrocyte membranes. It is found in xyloglucans and rhamnogalacturonans I and II. Fucosylation is performed by fucosyltransferases which require the activated form GDP-L-fucose (GDP-Fuc) as the donor substrate. The formation of UDP-Fuc occurs via two routes: a) a salvage pathway leading to the formation of UDP-Fuc from free L-fucose (this pathway), and b) a de novo synthesis route from GDP-D-mannose (GDP-L-fucose biosynthesis I (from GDP-D-mannose)).
